Natural antisense transcripts as drug targets
Natural antisense transcripts as drug targets. Olga Khorkova, et al. Front Mol Biosci. 2022;9:978375. PMC9563854, F3

Post-transcriptional biological processes regulated by NATs. (i) miRNA sponging. NATs regulate mRNA degradation by sponging miRNA or blocking miRNA binding sites. (ii) Regulation of mRNA stability. NATs sponge proteins regulating mRNA degradation and stability. (iii) MIR-NAT-mediated translation repression. MIR-NATs overlapping 5′UTRs head-to-head compete with IRES for 40S ribosome subunit and repress translation. (iv) SINEUPs modulating translation initiation. The binding domain of SINEUP overlaps the translation initiation site and the effector domain recruits proteins (such as PTBP1) mediating assembly of translation initiation complex (TIC), resulting in translation upregulation. (v) Regulation by NAT-encoded mini-proteins. NATs can encode short peptides with downstream regulatory functions. (vi) Regulation of protein stability. NATs protect target proteins from degradation by sponging/inhibiting activity of proteins involved in ubiquitin-proteosome degradation pathway (such as SMURF1/2, MDM2). (vii) Protein translocation. NATs modulate subcellular distribution of proteins. UTR, untranslated region; CDS, coding sequence; MIR-NAT, mammalian-wide interspersed repeat natural antisense transcript; IRES, internal ribosome entry site; HuR, Hu-antigen R/ELAV-like RNA-binding protein 1; SINEUP, inverted SINEB2 sequence-mediated upregulating molecules; TIC, translation initiation complex; PTBP1, polypyrimidine tract binding protein-1; TIS, translation initiation site; USP14, ubiquitin-specific protease 14; SMURF1/2, SMAD-specific E3 ubiquitin protein ligase 1; MDM2, MDM2 proto-oncogene.

Text mining of the figure suggests these Homo sapiens genes: SMURF2, USP14, MDM2
Text mining of the figure suggests these Mus musculus genes: Smurf2, Usp14, Mdm2
